MNXR120864: aerobic carbon monoxide dehydrogenase

Reaction: CO2 + an electron-transfer quinol = an electron-transfer quinone + CO + H2O
Mass and charge balanced.
EC numbers: 1.2.5.3 (aerobic carbon monoxide dehydrogenase)

The same reaction in each source database:
- MetaCyc RXN-17357: carbon monoxide + H2O + an electron-transfer quinone => CO2 + an electron-transfer quinol
